MNXR205722: reaction in the MetaNetX namespace

Reaction: hexadecanoate (MNXM108) + Protein-L-Cysteine (MNXM1563714) + H(+) (MNXM1) = S-Palmitoylprotein (MNXM1563842) + H2O (WATER)
Mass and charge balanced.

The same reaction in each source database:
- VMH HMR_9499: Water + S-Palmitoylprotein => Hexadecanoate (n-C16:0) + Protein-L-Cysteine
